CALC signalling
Organism: Homo sapiens
Source: CellChatDB v2

Ligand -> receptor pairs (+ joins subunits):
- CALCA -> CALCR+RAMP1 (secreted signaling; PMID 30741933, 18599553)
- CALCA -> CALCR+RAMP2 (secreted signaling; PMID 30741933, 18599553)
- CALCA -> CALCR+RAMP3 (secreted signaling; PMID 30741933, 18599553)
- CALCB -> CALCR+RAMP1 (secreted signaling; PMID 30741933, 18599553)
- CALCB -> CALCR+RAMP2 (secreted signaling; PMID 30741933, 18599553)
- CALCB -> CALCR+RAMP3 (secreted signaling; PMID 30741933, 18599553)

Ligand-side genes: CALCA (Calcitonin gene-related peptide 1); CALCB (Calcitonin gene-related peptide 2)
Receptor genes: CALCR (Calcitonin receptor); RAMP1 (Receptor activity-modifying protein 1); RAMP2 (Receptor activity-modifying protein 2); RAMP3 (Receptor activity-modifying protein 3)